Possible Homo sapiens genes, matched automatically to the figure's text: IFNA1, IFNA5, COPS8, IFNA21, IFNA2, IFNA4, NFKB2, IFNA10, ASS1, IFNA6, IFNA8, RELA, IFNA13, CD80, IFNA16, REL, IFNA17, IFNA14, KITLG, NFKB1, CXCL8, RELB, IFNA7

Caption: Proposed “synthesis” model for APV molecular pathogenesis in an infected host cell. Infection of the host cell by APV triggers host antiviral defenses comprising the IFN pathway, leading to the activation of several ISGs known to impact virus propagation. The data suggest that IFN may be important for the induction of chemokine and adhesion molecule genes by mediating IκB degradation and NF-κB activation facilitated by IκB ubiquitin ligase (SCF). The proposed mechanism of recruitment of host Vps pathway proteins (Vps45, Rab5c, clathrin, Endo180, and syntaxin 7) by APV for completion of its replicative cycle and budding is shown. The model predicts that the putative L domain in the APV M protein undergoes ubiquitination and thereby interacts with one or more of the Vps proteins. The complex thus formed directs more of the Vps pathway factors to the cell membrane to form an active budding complex for the egress of virus progeny from the host cell. The possible role of Ubp in aiding viral proteins to escape proteasomal degradation is also presented.
Paper: Regulation of Host Cell Transcriptional Physiology by the Avian Pneumovirus Provides Key Insights into Host-Pathogen Interactions. Shirin Munir, et al. J Virol. 2003 Apr;77(8):4899-4910. PMC152140, F3
Pathway figure: Proposed “synthesis” model for APV molecular pathogenesis in an infected host cell
